# Solute carrier family 57, NIPA-like magnesium transporters
Organism: Homo sapiens
Source: HGNC, mainclass

Members (6):
- NIPA1, NIPA2, NIPAL1, NIPAL2, NIPAL3, NIPAL4